CRB3-Pals1-PATJ complex
KEGG network element N00344, Homo sapiens
Type: Reference

## Definition
CRB3 == MPP5 == PATJ

## Steps
1. CRB3 forms a complex with MPP5 (PALS1).
2. MPP5 forms a complex with PATJ.

## Genes
  CRB3; crumbs 3, cell polarity complex component (GeneID 92359)
  MPP5; membrane palmitoylated protein 5 (GeneID 64398)
  PATJ; PATJ, crumbs cell polarity complex component (GeneID 10207)

## Network maps
  Human papillomavirus (HPV) (nt06166)

## Pathways
  Tight junction (hsa04530)

## References
  Roh MH et al. The Crumbs3-Pals1 complex participates in the establishment of polarity in mammalian epithelial cells. J Cell Sci 116:2895-906 (2003) doi:10.1242/jcs.00500
  Shin K et al. PATJ regulates tight junction formation and polarity in mammalian epithelial cells. J Cell Biol 168:705-11 (2005) doi:10.1083/jcb.200408064
